Candidate Homo sapiens genes, from OCR of the figure and alias matching: HK2, HIF1A, LDHA, PGK1, TXNRD1

Caption: (A). Module in MCODE analysis, the clustering score was 6.0. (B). KEGG pathway analysis of the module.
Paper: Identification of functional TF-miRNA-hub gene regulatory network associated with ovarian endometriosis. Lu Li, et al. Front Genet. 2022;13:998417. PMC9540245, F6
Pathway figure: Identification of functional TF-miRNA-hub gene regulatory network associated with ovarian endometriosis
